Data on one enzyme class from the literature (BRENDA)
Reaction: The enzyme cleaves 17 amino acids of the C-terminal 38-amino-acid cytoplasmic tail of the transmembrane protein TM of the released immature virus.
Natural substrates and products in Mason-Pfizer monkey virus: the individual forms of M-PMV proteinase may be responsible for cleavage at different locations in the virion or at different stages of maturation [Zabransky 1998]; the enzyme is released by the autocatalytic cleavage of Gag-Pro and Gag-Pro-POl polypeptide precursors. The enzyme catalyzes the processing of viral precursors to yield the structural proteins and enzymes of the virion [Zabransky 1998]; Gag polyprotein + H2O -> ? (processing of the precursor protein into mature proteins and the functional protease) [Pichova 2004]; Gag-Pol polyprotein + H2O -> ? (processing of the precursor protein into mature proteins and the functional protease) [Pichova 2004]; the enzyme is involved in core disintegration cleaving the capsid protein within the major homology region, the enzyme also converts the cell-associated transmembrane protein to a virus-associated gp20 [Pichova 2004]; the enzyme is involved in incorporation of the viral glycoprotein Env during virus assembly, the enzyme also converts the cell-associated transmembrane protein TM to a virus-associated gp20, effect of mutation in the cytoplasmic domain of TM, overview [Song 2005a]; the enzyme cleaves 17 amino acids of the C-terminal 38-amino-acid cytoplasmic tail of the transmembrane protein TM of the released immature virus, analysis of the cleavage site recognition and specificity for individual amino acids, this processing mediates the fusion with the envelope glycoprotein Env [Song 2005b]
Substrates and products in Mason-Pfizer monkey virus: APTVMAVVNP + H2O -> ? [Hruskova-Heidingsfeldova 1995]; ATPQVYF(NO2)VRKA + H2O -> ATPQVY + F(NO2)VRKA [Hruskova-Heidingsfeldova 1995, Pichova 2004, Veverka 2003]; GPEPPAVSLAMTDHK + H2O -> GPEPPAVS + LAMTDHK [Hruskova-Heidingsfeldova 1995]; IMMCSPNDI + H2O -> IMMCS + PNDI [Hruskova-Heidingsfeldova 1995]; PKDIFPVTET + H2O -> PKDIF + PVTET [Hruskova-Heidingsfeldova 1995]; PKQAYGAVFV + H2O -> PKQAY + GAVFV [Hruskova-Heidingsfeldova 1995]; PKSIFPVTET + H2O -> PKSIF + PVTET [Hruskova-Heidingsfeldova 1995]; QGTVSFNFPQITLVWOK + H2O -> QGTVSFNF + PQITLVWOK [Hruskova-Heidingsfeldova 1995]; SSDIYWVQPI + H2O -> SSDIY + WVQPI [Hruskova-Heidingsfeldova 1995]; TGPPVVAMPVVIKTEG + H2O -> TGPPVVAM + PVVIKTEG [Hruskova-Heidingsfeldova 1995]; study of influence of the P2 position residue on cleavage site specificity of isozyme p12, overview [Bagossi 2005]; PKDIFPVTET + H2O -> PKDIF + PVTET (a p12/CA cleavage site) [Bagossi 2005]; Val-Ser-Gln-Ala-Tyr-Pro-Ile-Val-Gln + H2O -> Val-Ser-Gln-Ala-Tyr + Pro-Ile-Val-Gln [Bagossi 2005]; Val-Ser-Gln-Asn-Tyr-Pro-Ile-Val-Gln + H2O -> Val-Ser-Gln-Asn-Tyr + Pro-Ile-Val-Gln [Bagossi 2005]; Val-Ser-Gln-Cys-Tyr-Pro-Ile-Val-Gln + H2O -> Val-Ser-Gln-Cys-Tyr + Pro-Ile-Val-Gln [Bagossi 2005]; Val-Ser-Gln-Gly-Tyr-Pro-Ile-Val-Gln + H2O -> Val-Ser-Gln-Gly-Tyr + Pro-Ile-Val-Gln [Bagossi 2005]; Val-Ser-Gln-Ile-Tyr-Pro-Ile-Val-Gln + H2O -> Val-Ser-Gln-Ile-Tyr + Pro-Ile-Val-Gln [Bagossi 2005]; Val-Ser-Gln-Leu-Tyr-Pro-Ile-Val-Gln + H2O -> Val-Ser-Gln-Leu-Tyr + Pro-Ile-Val-Gln [Bagossi 2005]; Val-Ser-Gln-Phe-Tyr-Pro-Ile-Val-Gln + H2O -> Val-Ser-Gln-Phe-Tyr + Pro-Ile-Val-Gln (low activity) [Bagossi 2005]; Val-Ser-Gln-Thr-Tyr-Pro-Ile-Val-Gln + H2O -> Val-Ser-Gln-Thr-Tyr + Pro-Ile-Val-Gln [Bagossi 2005]; Val-Ser-Gln-Val-Tyr-Pro-Ile-Val-Gln + H2O -> Val-Ser-Gln-Val-Tyr + Pro-Ile-Val-Gln [Bagossi 2005]; Gag polyprotein + H2O -> ? [Pichova 2004]; Gag-Pol polyprotein + H2O -> ? [Pichova 2004]; cleavage site specificity, overview [Pichova 2004]; IQVHYHRLEQ + H2O -> IQVH + YHRLEQ (gp22-derived peptide, peptide derived from the cytoplasmic domain of transmembrane protein TM) [Song 2005a]; ATHQVYNphVRKA + H2O -> hydrolyzed peptid (product: the cysteine residues in M-PMV protease form an intramolecular disulfide bridge and that increases the proteolytic activity significantly) [Zábranská 2007]; VFQNYPIVQ + H2O -> VFQNY + PIVQ (large hydrophobic residues as Ile, Leu and Phe are preferred at position P4) [Eizert 2008]; VIQNYPIVQ + H2O -> VIQNY + PIVQ (large hydrophobic residues as Ile, Leu and Phe are preferred at position P4) [Eizert 2008]
Substrates and products in Mason-Pfizer monkey virus: VLQNYPIVQ + H2O -> VLQNY + PIVQ (large hydrophobic residues as Ile, Leu and Phe are preferred at position P4) [Eizert 2008]; VSFNYPIVQ + H2O -> VSFNY + PIVQ (pronounced preference for the large hydrophobic residues Phe and Leu at position P3) [Eizert 2008]; VSLNYPIVQ + H2O -> VSLNY + PIVQ (pronounced preference for the large hydrophobic residues Phe and Leu at position P3) [Eizert 2008]; VSQNFPIVQ + H2O -> VSQNF + PIVQ (large aromatic residues (Phe and Tyr) are preferred at position P1) [Eizert 2008]; VSQNYPIVQ + H2O -> VSQNY + PIVQ (large aromatic residues (Phe and Tyr) are preferred at position P1) [Eizert 2008]; capsid-nucleocapsid fusion protein + H2O -> capsid protein + nucleocapsid protein [Macek 2009]
Metals and ions in Mason-Pfizer monkey virus: NaCl (activates at 2 M) [Bagossi 2005]; NaCl (activates at 0.3 M) [Bauerova-Zabranska 2005, Song 2005a]
Activators (+) in Mason-Pfizer monkey virus: proteolytic activity within the M-PMV Pr95Gag-Pro precursor is effectively suppressed within an assembled immature capsid, but with addition of dithiothreitol, there is a dramatic increase in protease activity. The activation of the protease results in the cleavage of p17 from the Pr95 precursor as a primary event, followed by processing of the Gag polyproteins into other mature viral proteins [Parker 2001]; NaCl (activates at 2 M) [Pichova 2004]
Inhibitors (-) in Mason-Pfizer monkey virus: PCV-phenylstatine-AMT [Hruskova-Heidingsfeldova 1995]; PMV-phenylstatine-VRP [Hruskova-Heidingsfeldova 1995]; PPAV-cysteinestatine-AMTM [Hruskova-Heidingsfeldova 1995]; PPCV-phenylstatine-AMTM [Hruskova-Heidingsfeldova 1995]; PPYV-phenylstatine-AMTM [Hruskova-Heidingsfeldova 1995]; PYV-phenylstatine-AMT [Hruskova-Heidingsfeldova 1995]; RPMV-phenylstatine-VMP [Hruskova-Heidingsfeldova 1995]
Ki in Mason-Pfizer monkey virus: 0.000003 mM for PYV-phenylstatine-AMT (pH 5.3, 37°C) [Hruskova-Heidingsfeldova 1995]; 0.00003 mM for PPYV-phenylstatine-AMTM (pH 5.3, 37°C) [Hruskova-Heidingsfeldova 1995]; 0.00005 mM for RPMV-phenylstatine-VMP (pH 5.3, 37°C) [Hruskova-Heidingsfeldova 1995]; 0.00006 mM for PCV-phenylstatine-AMT (pH 5.3, 37°C) [Hruskova-Heidingsfeldova 1995]; 0.00028 mM for PMV-phenylstatine-VRP (pH 5.3, 37°C) [Hruskova-Heidingsfeldova 1995]; 0.0031 mM for PPCV-phenylstatine-AMTM (pH 5.3, 37°C) [Hruskova-Heidingsfeldova 1995]; 0.013 mM for PPAV-cysteinestatine-AMTM (pH 5.3, 37°C) [Hruskova-Heidingsfeldova 1995]
KM in Mason-Pfizer monkey virus: 0.0034 mM for ATPQVYF(NO2)VRKA (pH 5.3, 37°C) [Hruskova-Heidingsfeldova 1995]; 0.038 mM for SSDIYWVQPI (pH 5.3, 37°C) [Hruskova-Heidingsfeldova 1995]; 0.298 mM for PKQAYGAVFV (pH 5.3, 37°C) [Hruskova-Heidingsfeldova 1995]; 0.417 mM for APTVMAVVNP (pH 5.3, 37°C) [Hruskova-Heidingsfeldova 1995]; 0.517 mM for PKDIFPVTET (pH 5.3, 37°C) [Hruskova-Heidingsfeldova 1995]; 0.136 mM for IQVHYHRLEQ (pH 5.3, 37°C, wild-type enzyme) [Song 2005a]; 0.299 mM for IQVHYHRLEQ (pH 5.3, 37°C, mutant V20A) [Song 2005a]; 1.076 mM for IQVHYHRLEQ (pH 5.3, 37°C, mutant H21A) [Song 2005a]; 0.386 mM for ATHQVYNphVRKA (13 kDa protease in 0.05% beta-mercaptoethanol) [Zábranská 2007]; 0.42 mM for ATHQVYNphVRKA (13 kDa protease in 1% beta-mercaptoethanol) [Zábranská 2007]; 0.158 mM for ATPQVYF(NO2)VRKA (13000 Da mutant enzyme C7A/106A) [Veverka 2003]; 0.386 mM for ATPQVYF(NO2)VRKA (13000 Da enzyme form) [Veverka 2003]; 0.58 mM for ATPQVYF(NO2)VRKA (12000 Da truncated mutant enzyme C7A/C106A) [Veverka 2003]; 1.7 mM for ATPQVYF(NO2)VRKA (12000 Da truncated enzyme form) [Veverka 2003]
kcat in Mason-Pfizer monkey virus: 4.56 s-1 for SSDIYWVQPI (pH 5.3, 37°C) [Hruskova-Heidingsfeldova 1995]; 4.65 s-1 for APTVMAVVNP (pH 5.3, 37°C) [Hruskova-Heidingsfeldova 1995]; 7 s-1 for ATPQVYF(NO2)VRKA (pH 5.3, 37°C) [Hruskova-Heidingsfeldova 1995]; 7.6 s-1 for PKDIFPVTET (pH 5.3, 37°C) [Hruskova-Heidingsfeldova 1995]; 7.7 s-1 for PKQAYGAVFV (pH 5.3, 37°C) [Hruskova-Heidingsfeldova 1995]; 0.053 s-1 for IQVHYHRLEQ (pH 5.3, 37°C, mutant V20A) [Song 2005a]; 0.175 s-1 for IQVHYHRLEQ (pH 5.3, 37°C, mutant H21A) [Song 2005a]; 0.43 s-1 for IQVHYHRLEQ (pH 5.3, 37°C, wild-type enzyme) [Song 2005a]; 0.1 s-1 for ATPQVYF(NO2)VRKA (12000 Da truncated mutant enzyme C7A/C106A) [Veverka 2003]; 0.51 s-1 for ATPQVYF(NO2)VRKA (13000 Da mutant enzyme C7A/106A) [Veverka 2003]; 0.81 s-1 for ATPQVYF(NO2)VRKA (12000 Da truncated enzyme form) [Veverka 2003]; 3.16 s-1 for ATPQVYF(NO2)VRKA (13000 Da enzyme form) [Veverka 2003]
Localisation in Mason-Pfizer monkey virus: cytoplasm (of host cell) [Zábranská 2007]
Source tissue in Mason-Pfizer monkey virus: transfection of COS-1 cells with the proviral construct [Zábranská 2007]
Post-translational modification in Mason-Pfizer monkey virus: proteolytic modification (processing of the 26000 Da precursor results in the first product of autocatalytic cleavage of 17000 Da, that can be processed further into truncated but still proteolytically active enzymes of 13000 Da and 120000 Da) [Zabransky 1998]; proteolytic modification (the 26000 Da precursor undergoes rapid self-processing both in Escherichia coli and in vitro at the NH2 terminus, yielding a proteolytically active 17000 Da protein, p17. This initial cleavage is followed in vitro by a much slower self-processing that leads to emergence of proteolytically active P12 and a COOH-terminal cleavage product, p5) [Hruskova-Heidingsfeldova 1995]; proteolytic modification (proteolytic activity within the M-PMV Pr95Gag-Pro precursor is effectively suppressed within an assembled immature capsid, but with addition of dithiothreitol, there is a dramatic increase in protease activity. The activation of the protease results in the cleavage of p17 from the Pr95 precursor as a primary event, followed by processing of the gag polyproteins into other mature viral proteins) [Parker 2001]; proteolytic modification (the first M-PMV protease sequence that excises autocatalytically from the precursor at the N terminus of the protease domain, is a 17000 Da protein, which undergoes further self-processing at the C terminus yielding a 13000 Da protease. These proteases are identified in virions. In vitro, wild-type 13000 Da protease cleaves off another stretch of seven amino acid residues from the C terminus resulting in the shortest 12000 Da form protease. The truncation of the protease decreases its proteolytic activity, however the activity of wild-type 12000 Da protease is sufficient for processing of Gag-polyproteins in vivo) [Veverka 2003]
Variants in Mason-Pfizer monkey virus: D26N/C7A/C106A (mutant of isozyme p12 showing altered structure and low target functions) [Pichova 2004]; A114R (site-directed mutagenesis, the mutation alters the substrate specificity and reduces the enzyme activity and viral infectivity of COS-1 cells) [Bauerova-Zabranska 2005]; N109I/Q115I (site-directed mutagenesis, the mutation alters the substrate specificity and reduces the enzyme activity and viral infectivity of COS-1 cells) [Bauerova-Zabranska 2005]; Q115I (site-directed mutagenesis, the mutation alters the substrate specificity and reduces the enzyme activity and viral infectivity of COS-1 cells) [Bauerova-Zabranska 2005]; H21A (site-directed mutagenesis, the mutant shows reduced activity compared to the wild-type enzyme) [Song 2005a]; Q9A (site-directed mutagenesis, the mutant shows reduced activity compared to the wild-type enzyme, and mutant virions show reduced incorporation of the viral glycoprotein Env during virus assembly) [Song 2005a]; Q9A/V20A (site-directed mutagenesis, the mutant shows reduced activity compared to the wild-type enzyme, and mutant virions show reduced incorporation of the viral glycoprotein Env during virus assembly) [Song 2005a]; V20A (site-directed mutagenesis, the mutant shows reduced activity compared to the wild-type enzyme, and mutant virions show reduced incorporation of the viral glycoprotein Env during virus assembly) [Song 2005a]; mutation of the cytoplasmic tail amino acids of the transmembrane protein TM, analysis of effects on the fusion to glycoprotein Env involving he protease activity, overview [Song 2005b]; C7A/C106A (the midpoint of the urea unfolding curve for 12000 Da truncated enzyme is at 1.9 M urea, the denaturation curve for the C7A/C106A mutant is no longer sigmoidal in character, confirming that this mutant is very unstable) [Veverka 2003]; C7A/D26N/C106A (triple mutant of the 12000 Da truncated enzyme form shows significantly decreased capacity to dimerize) [Veverka 2003]
Subunits in Mason-Pfizer monkey virus: x * 12000, isozyme p12 [Bagossi 2005]; isozyme p12: structure molecular modeling, S2 subsite sequence comparison [Bagossi 2005]; x * 26000, recombinant enzyme, SDS-PAGE [Pichova 2004]; dimer (2 * 12000, isozyme p12, 2 * 13000, isozyme p13, 2 * 17000, isozyme p17) [Pichova 2004]; isozyme p12 structure analysis [Pichova 2004]; homodimer (The active form of the protease is a homodimer with a single active site. The two subunits are stabilized by hydrogen bonding interactions within the fourstranded antiparallel beta-sheet. Substrate binding stabilizes the dimer.) [Zábranská 2007]
Molecular weight in Mason-Pfizer monkey virus: 12250 Da (three active forms of a retroviral enzyme are determined by electrospray ionization mass spectroscopy: 12246 Da, 12956 Da and 16965 Da) [Zabransky 1998]; 12960 Da (three active forms of a retroviral enzyme are determined by electrospray ionization mass spectroscop: 12246 Da, 12956 Da and 16965 Da) [Zabransky 1998]; 16970 Da (three active forms of a retroviral enzyme are determined by electrospray ionization mass spectroscop: 12246 Da, 12956 Da and 16965 Da) [Zabransky 1998]; 12000 Da (x * 12000, isozyme p12) [Bagossi 2005]; 12000 Da (2 * 12000, isozyme p12, 2 * 13000, isozyme p13, 2 * 17000, isozyme p17) [Pichova 2004]; 13000 Da (2 * 12000, isozyme p12, 2 * 13000, isozyme p13, 2 * 17000, isozyme p17) [Pichova 2004]; 17000 Da (2 * 12000, isozyme p12, 2 * 13000, isozyme p13, 2 * 17000, isozyme p17) [Pichova 2004]; 26000 Da (x * 26000, recombinant enzyme, SDS-PAGE) [Pichova 2004]; 13000 Da (SDS-PAGE, the protease is excised autocatalytically from Gag polyprotein precursors in a 17 kDa form that undergoes further C-terminal self-processing to yield the 13 kDa protease.) [Zábranská 2007]
pH optimum in Mason-Pfizer monkey virus: 5 [Hruskova-Heidingsfeldova 1995]; 5.6 (assay at) [Bagossi 2005]; 4.5 [Pichova 2004]; 5.3 (assay at) [Bauerova-Zabranska 2005, Song 2005a]
Temperature optimum in Mason-Pfizer monkey virus: 37 °C (assay at) [Bagossi 2005, Bauerova-Zabranska 2005, Song 2005a]
pH stability in Mason-Pfizer monkey virus: 6.5 (the 13000 Da enzyme is stable) [Zabransky 1998]
Storage in Mason-Pfizer monkey virus: 4°C, 13000 Da enzyme form is stable at pH 6.4 and at salt concentrations lower than 0.1 M [Zabransky 1998]; the mixture of 17000 Da and 13000 Da enzyme, purified on QAE-Sephadex, is stable in Tris-HCl buffer, pH 7.5, at 4°C for at least 1 year [Zabransky 1998]; 4°C, pH 5.5, the 17000 Da species is self-processed slowly into the 12000 Da form and the 5000 Da peptide [Hruskova-Heidingsfeldova 1995]
Organic solvents in Mason-Pfizer monkey virus: urea (the 13000 Da wild-type enzyme (which exhibits higher catalytic activity) loses 50% activity at 3.4 M urea, the midpoint of the urea unfolding curve of the 12000 Da truncated enzyme is at 1.9 M urea, the denaturation curve for the C7A/C106A mutant is no longer sigmoidal in character, confirming that this mutant is very unstable) [Veverka 2003]
Crystal structure in Mason-Pfizer monkey virus: crystal structure determination of p12 mutant D26N/C7A/C106A [Pichova 2004]; NMR structure of a fully folded monomer of a 12000 Da M-PMV protease and of a C7A/D26N/C106A mutant [Veverka 2003]
Cloning in Mason-Pfizer monkey virus: cloning and expression of the 3'-region of the Mason-Pfizer monkey virus pro gene in Escherichia coli [Hruskova-Heidingsfeldova 1995]; phylogenetic tree [Bagossi 2005]; expression in Escherichia coli in inclusion bodies [Pichova 2004]; expression of wild-type and mutant enzymes in Escherichia coli strain BL21(DE3) [Bauerova-Zabranska 2005]; expression of wild-type and mutant enzymes in COS-1 cells [Song 2005a]; expression in Escherichia coli BL21 [Zábranská 2007]; expressed in Escherichia coli BL21(DE3) cells [Macek 2009]
Purification in Mason-Pfizer monkey virus: isozyme p12 [Bagossi 2005]; dialysis and batch chromatography on QAE-Sephadex A25 [Zábranská 2007]

Enzyme: EC 3.4.23.B6: Mason-Pfizer monkey virus proteinase.
Class: Hydrolases > Acting on peptide bonds (peptidases) > Aspartic endopeptidases
Synonyms: M-PMV PR, M-PMV protease, Mason-Pfizer leukemia virus retropepsin, Mason-Pfizer monkey virus retropepsin, More, MPMV protease, P-MPV poteinase, P-MPV PR
Protein in Mason-Pfizer monkey virus: studied in [Zabransky 1998, Hruskova-Heidingsfeldova 1995, Parker 2001, Zábranská 2007, Veverka 2003, Eizert 2008, Macek 2009]; M-PMV, isozyme p12, belongs to the betaretrovirus group [Bagossi 2005]; P-MPV, a simian type D virus 1 retrovirus, three proteinase isozymes p17, p13, and p12 [Pichova 2004]; M-PMV [Bauerova-Zabranska 2005, Song 2005a, Song 2005b]
Names used in Mason-Pfizer monkey virus: MPMV protease [Bagossi 2005]; Mason-Pfizer leukemia virus retropepsin [Pichova 2004]; Mason-Pfizer monkey virus retropepsin [Pichova 2004]; the enzyme belongs to the A2 peptidase family [Pichova 2004]; P-MPV poteinase [Pichova 2004]; P-MPV PR [Pichova 2004]; M-PMV PR [Bauerova-Zabranska 2005, Song 2005a, Song 2005b]; M-PMV protease [Zábranská 2007, Veverka 2003, Macek 2009]

References:
[Zabransky 1998] Zabransky, A.; Andreansky, M.; Hruskova-Heidingsfeldova, O.; Havlicek, V.; Hunter, E.; Ruml, T.; Pichova, I. Three active forms of aspartic proteinase from Mason-Pfizer monkey virus (1998), Virology, 245, 250-256.
[Hruskova-Heidingsfeldova 1995] Hruskova-Heidingsfeldova, O.; Andreansky, M.; Fabry, M.; Blaha, I.; Strop, P.; Hunter, E. Cloning, bacterial expression, and characterization of the Mason-Pfizer monkey virus proteinase (1995), J. Biol. Chem., 270, 15053-15058.
[Parker 2001] Parker, S.D.; Hunter, E. Activation of the Mason-Pfizer monkey virus protease within immature capsids in vitro (2001), Proc. Natl. Acad. Sci. USA, 98, 14631-14636.
[Bagossi 2005] Bagossi, P.; Sperka, T.; Feher, A.; Kadas, J.; Zahuczky, G.; Miklossy, G.; Boross, P.; Toezser, J. Amino acid preferences for a critical substrate binding subsite of retroviral proteases in type 1 cleavage sites (2005), J. Virol., 79, 4213-4218.
[Pichova 2004] Pichova, I. Mason-Pfizer monkey virus retropepsin (2004), Handbook of Proteolytic Enzymes (Barrett, J. ; Rawlings, N. D. ; Woessner, J. F. , eds. ), 1, 172-174.
[Bauerova-Zabranska 2005] Bauerova-Zabranska, H.; Stokrova, J.; Strisovsky, K.; Hunter, E.; Ruml, T.; Pichova, I. The RNA binding G-patch domain in retroviral protease is important for infectivity and D-type morphogenesis of Mason-Pfizer monkey virus (2005), J. Biol. Chem., 280, 42106-42112.
[Song 2005a] Song, C.; Micoli, K.; Bauerova, H.; Pichova, I.; Hunter, E. Amino acid residues in the cytoplasmic domain of the Mason-Pfizer monkey virus glycoprotein critical for its incorporation into virions (2005), J. Virol., 79, 11559-11568.
[Song 2005b] Song, C.; Micoli, K.; Hunter, E. Activity of the Mason-Pfizer monkey virus fusion protein is modulated by single amino acids in the cytoplasmic tail (2005), J. Virol., 79, 11569-11579.
[Zábranská 2007] Zábranská, H.; Tuma, R.; Kluh, I.; Svatoš, A.; Ruml, T.; Hrabal, R.; Pichová, I. The role of the S-S bridge in retroviral protease function and virion maturation (2007), J. Mol. Biol., 365, 1493-1504.
[Veverka 2003] Veverka, V.; Bauerova, H.; Zabransky, A.; Lang, J.; Ruml, T.; Pichova, I.; Hrabal, R. Three-dimensional structure of a monomeric form of a retroviral protease (2003), J. Mol. Biol., 333, 771-780.
[Eizert 2008] Eizert, H.; Bander, P.; Bagossi, P.; Sperka, T.; Miklossy, G.; Boross, P.; Weber, I.T.; Toezser, J. Amino acid preferences of retroviral proteases for amino-terminal positions in a type 1 cleavage site (2008), J. Virol., 82, 10111-10117.
[Macek 2009] Macek, P.; Chmelik, J.; Krizova, I.; Kaderavek, P.; Padrta, P.; Zidek, L.; Wildova, M.; Hadravova, R.; Chaloupkova, R.; Pichova, I.; Ruml, T.; Rumlova, M.; Sklenar, V. NMR structure of the N-terminal domain of capsid protein from the Mason-Pfizer monkey virus (2009), J. Mol. Biol., 392, 100-114.